Pathway figure: Pathway for induction of apoptosis in H
Paper: Helicobacter pylori Induces ERK-dependent Formation of a Phospho-c-Fos·c-Jun Activator Protein-1 Complex That Causes Apoptosis in Macrophages. Mohammad Asim, et al. J Biol Chem. 2010 Jun 25;285(26):20343-20357. PMC2888446, FIGURE 12
Possible Homo sapiens genes, matched automatically to the figure's text: JUN, FOSB, FOSL2, MAPK3, FOS, JUNB, SMO, MYC, JUND, MAP2K1, MAP2K2, FOSL1, MAPK1

Caption: Pathway for induction of apoptosis in H. pylori-stimulated macrophages by an AP-1-dependent mechanism leading to polyamine-derived oxidative stress. As demonstrated in the current report, H. pylori causes activation of ERK1/2 phosphorylation by MEK1/2 that leads to nuclear translocation of pERK. This results in the induction of both c-Fos and c-Jun and the phosphorylation of c-Fos. pc-Fos and c-Jun form an AP-1 complex that binds to the c-Myc gene leading to expression of c-Myc mRNA and protein. This c-Myc protein in the cytoplasm translocates to the nucleus and enhances ODC transcription () in concert with activation of a purported H. pylori response element (HPRE). This induction of ODC leads to increased generation of the polyamines putrescine, spermidine, and spermine. In parallel, H. pylori up-regulates the expression and activity of the enzyme spermine oxidase (SMO), which back-converts spermine to spermidine, a process that generates H2O2, which causes apoptosis through mitochondrial membrane depolarization ().
